MNXR191608: reaction in the MetaNetX namespace

Reaction: D-maltose = a linear malto-oligosaccharide + H2O
Not balanced or not checked.

The same reaction in each source database:
- ModelSEED rxn47255: H2O + Linear-Malto-Oligosaccharides = Maltose
